Relations of Homo sapiens SLC38A2 in Comparative Toxicogenomics Database, through Pathway Commons
Gene-to-gene relations here were derived automatically, often by joining two papers through a shared chemical. They need not mean that one gene acts on the other.

SLC38A2 changes the state of RPS6KB1 [PMID 22215663]; XBP1 [PMID 22215663].
SLC38A2 controls expression of DDIT3 [PMID 22215663].
SLC38A2 has its expression controlled by ATF4 [PMID 22215663]; FGF2 [PMID 37664457]; INS [PMID 28628672].
SLC38A2 has its state changed by AQP7 [PMID 11972053, 32406909]; AQP9 [PMID 11972053, 19341753, 32406909]; AS3MT [PMID 28537708, 32406909]; CTSL [PMID 23968587, 32406909]; GSTO1 [PMID 16930657, 32406909]; PNP [PMID 12928150, 19248796, 32406909]; SLCO1B1 [PMID 16479312, 32406909].
SLC38A2 is affected by 17beta-estradiol [PMID 18556351, 22574217, 32145629]; 3-isobutyl-1-methyl-7H-xanthine [PMID 28628672]; Arsenic [PMID 33736254]; CGP 52608 [PMID 28238834]; Cuprizon [PMID 34122009]; Delta(9)-tetrahydrocannabinol [PMID 29691375]; FR900359 [PMID 37730182]; N(alpha)-methyl-L-tryptophan [PMID 31054353]; Zinc deficiency [PMID 18593933]; acrolein [PMID 32699268]; acrylamide [PMID 28959563, 32763439]; aflatoxin B1 [PMID 27153756]; alpha-pinene [PMID 32699268]; aristolochic acid A [PMID 33212167]; arsenite(3-) [PMID 22215663, 32406909]; benzatropine [PMID 34122009]; benzene [PMID 20036648, 20359517, 21843810]; benzo[a]pyrene [PMID 27901495]; benzo[a]pyrene diol epoxide I [PMID 17944540, 19150397, 20382639]; bisphenol A [PMID 21786754, 30903817]; bisphenol F [PMID 28628672]; caffeine [PMID 35688186]; chloropicrin [PMID 26352163]; cisplatin [PMID 27594783]; copper(II) sulfate [PMID 19549813].
SLC38A2 is affected by crocidolite asbestos [PMID 29279043, 29523930]; cyclosporin A [PMID 25562108]; dexamethasone [PMID 28628672]; dichloromethane [PMID 20359517]; diuron [PMID 35967413]; ethyl methanesulfonate [PMID 23649840]; ethylbenzene [PMID 20359517]; fluoxetine [PMID 37386098]; formaldehyde [PMID 23649840]; hexadecanoic acid [PMID 33736254]; indometacin [PMID 28628672]; iron dichloride [PMID 35984750]; ivermectin [PMID 32959892]; leflunomide [PMID 28988120]; methylarsonous acid [PMID 24625837]; methylmercury chloride [PMID 28001369]; motexafin gadolinium [PMID 16357179]; naphthoquinone [PMID 23811387]; nickel atom [PMID 14575637]; o-xylene [PMID 20359517]; ozone [PMID 32699268]; perfluorooctane-1-sulfonic acid [PMID 32790152, 33138996, 36864359]; perfluorooctanoic acid [PMID 16221955, 32790152]; pinosylvin [PMID 23333577]; progesterone [PMID 18037150].
SLC38A2 is affected by quercetin [PMID 21632981]; raloxifene hydrochloride [PMID 16497877]; rifampicin [PMID 27199754]; silicon dioxide [PMID 25895662]; sodium arsenite [PMID 28595984, 34032870]; sulindac [PMID 11906190]; sunitinib [PMID 31533062]; thapsigargin [PMID 29453283]; toluene [PMID 20359517]; trichloroethene [PMID 20359517]; trichostatin A [PMID 14575637]; tunicamycin [PMID 29453283]; urethane [PMID 28818685]; valproic acid [PMID 20546886, 23179753, 25979313, 29154799]; volatile organic compound [PMID 32699268]; zidovudine [PMID 24292225]; zinc acetate [PMID 16357179].
SLC38A2 is in a complex with G3BP1; RORA.